1-deoxy-D-xylulose-5-phosphate synthase (gene DXS, UniProt B4RGW0, HMDBP13135); also called 1-deoxyxylulose-5-phosphate synthase, DXP synthase, DXPS

Organism: Phenylobacterium zucineum HLK1
EC: 2.2.1.7
Specific function: Catalyzes the acyloin condensation reaction between C atoms 2 and 3 of pyruvate and glyceraldehyde 3-phosphate to yield 1-deoxy-D-xylulose-5-phosphate (DXP).
Domains: Transket_pyr (PF02779), Transketolase_C (PF02780), DXP_synthase_N (PF13292)

Pathways
1-deoxy-D-xylulose 5-phosphate biosynthesis; Biosynthesis of secondary metabolites (map01110); Terpenoid backbone biosynthesis (map00900); Thiamine metabolism (map00730)

Gene Ontology
Biological process: terpenoid biosynthetic process; thiamine biosynthetic process; 1-deoxy-D-xylulose 5-phosphate biosynthetic process
Molecular function: magnesium ion binding; thiamine pyrophosphate binding; 1-deoxy-D-xylulose-5-phosphate synthase activity

References
PMID 18700039